Disrupted, energy metabolism
Key event 2353, AOP-Wiki

Level of organisation: Cellular
Upstream events: Increased, MMP
Downstream events: Activation, Apoptosis signaling

Part of:
- DBDPE-induced DNA strand breaks and LDH activity inhibition leading to population growth rate decline via energy metabolism disrupt and apoptosis (AOP 592, as key event)